metolachlor
Chrysemys picta, Comparative Toxicogenomics Database, MeSH C051786

Interactions in context:
- metolachlor inhibits the reaction [[6-fluorotestosterone co-treated with Norgestrel] binds to and results in increased activity of AR protein] (PMID 33049310)
- metolachlor binds to and results in increased activity of ESR1 protein (PMID 33049310)
- metolachlor binds to and results in decreased activity of THRA protein (PMID 33049310)
